1-Methyl-4-phenylpyridinium (part 5 of 10)
Homo sapiens, Comparative Toxicogenomics Database, MeSH D015655

- Metformin inhibits the reaction [SLC22A2 protein results in increased uptake of 1-Methyl-4-phenylpyridinium] (PMID 16141367)
- Phenoxybenzamine inhibits the reaction [SLC22A2 protein results in increased uptake of 1-Methyl-4-phenylpyridinium] (PMID 12110607)
- Propranolol inhibits the reaction [SLC22A2 protein results in increased uptake of 1-Methyl-4-phenylpyridinium] (PMID 19740083)
- pseudoisocyanine inhibits the reaction [SLC22A2 protein results in increased uptake of 1-Methyl-4-phenylpyridinium] (PMID 12110607)
- Pyrimethamine inhibits the reaction [SLC22A2 protein results in increased uptake of 1-Methyl-4-phenylpyridinium] (PMID 27504015)
- Quinidine inhibits the reaction [SLC22A2 protein results in increased uptake of 1-Methyl-4-phenylpyridinium] (PMID 16141367)
- Quinine inhibits the reaction [SLC22A2 protein results in increased transport of 1-Methyl-4-phenylpyridinium] (PMID 16263091)
- Quinine inhibits the reaction [SLC22A2 protein results in increased uptake of 1-Methyl-4-phenylpyridinium] (PMID 27504015)
- Ranitidine inhibits the reaction [SLC22A2 protein results in increased transport of 1-Methyl-4-phenylpyridinium] (PMID 16263091)
- Ranitidine inhibits the reaction [SLC22A2 protein results in increased uptake of 1-Methyl-4-phenylpyridinium] (PMID 16141367)
- SK&F 550 inhibits the reaction [SLC22A2 protein results in increased uptake of 1-Methyl-4-phenylpyridinium] (PMID 12110607)
- SLC22A2 gene polymorphism results in decreased uptake of 1-Methyl-4-phenylpyridinium (PMID 17220237)
- SLC22A2 protein results in increased transport of 1-Methyl-4-phenylpyridinium (PMID 16211406, 16263091)
- SLC22A2 protein results in increased uptake of 1-Methyl-4-phenylpyridinium (PMID 12110607, 16141367, 17220237)
- SLC22A2 results in increased import of 1-Methyl-4-phenylpyridinium (PMID 9260930)
- Tetraethylammonium inhibits the reaction [SLC22A2 protein results in increased uptake of 1-Methyl-4-phenylpyridinium] (PMID 16141367, 32003934)
- pseudoisocyanine inhibits the reaction [SLC22A23 protein results in increased uptake of 1-Methyl-4-phenylpyridinium analog] (PMID 28597291)
- SLC22A23 protein results in increased uptake of 1-Methyl-4-phenylpyridinium analog (PMID 28597291)
- Sulpiride inhibits the reaction [SLC22A23 protein results in increased uptake of 1-Methyl-4-phenylpyridinium analog] (PMID 28597291)
- 1-Methyl-4-phenylpyridinium analog inhibits the reaction [SLC22A3 protein results in increased uptake of 1-Methyl-4-phenylpyridinium analog] (PMID 10966924)
- 1-Methyl-4-phenylpyridinium inhibits the reaction [SLC22A3 protein results in increased uptake of Ethidium] (PMID 19357179)
- 4-(1H-imidazol-4-ylmethyl)piperidine inhibits the reaction [SLC22A3 protein results in increased uptake of 1-Methyl-4-phenylpyridinium] (PMID 12411423)
- Atorvastatin inhibits the reaction [SLC22A3 protein results in increased uptake of 1-Methyl-4-phenylpyridinium] (PMID 21641380)
- Atropine inhibits the reaction [SLC22A3 protein results in increased transport of 1-Methyl-4-phenylpyridinium] (PMID 16263091)
- BU 224 inhibits the reaction [SLC22A3 protein results in increased uptake of 1-Methyl-4-phenylpyridinium] (PMID 12411423)
- Carvedilol inhibits the reaction [SLC22A3 protein results in increased uptake of 1-Methyl-4-phenylpyridinium] (PMID 21641380, 21697722)
- Cimetidine inhibits the reaction [SLC22A3 protein results in increased uptake of 1-Methyl-4-phenylpyridinium] (PMID 21697722)
- clobenpropit inhibits the reaction [SLC22A3 protein results in increased uptake of 1-Methyl-4-phenylpyridinium] (PMID 12411423)
- Clonidine inhibits the reaction [SLC22A3 protein results in increased transport of 1-Methyl-4-phenylpyridinium] (PMID 16263091)
- Clonidine inhibits the reaction [SLC22A3 protein results in increased uptake of 1-Methyl-4-phenylpyridinium analog] (PMID 10966924)
- Corticosterone inhibits the reaction [SLC22A3 protein results in increased uptake of 1-Methyl-4-phenylpyridinium] (PMID 12110607, 12411423, 20858707)
- Desipramine inhibits the reaction [SLC22A3 protein results in increased uptake of 1-Methyl-4-phenylpyridinium analog] (PMID 10966924)
- Digoxin inhibits the reaction [SLC22A3 protein results in increased uptake of 1-Methyl-4-phenylpyridinium] (PMID 21641380)
- Diphenhydramine inhibits the reaction [SLC22A3 protein results in increased transport of 1-Methyl-4-phenylpyridinium] (PMID 16263091)
- disprocynium 24 inhibits the reaction [SLC22A3 protein results in increased uptake of 1-Methyl-4-phenylpyridinium] (PMID 12411423)
- Estradiol inhibits the reaction [SLC22A3 protein results in increased uptake of 1-Methyl-4-phenylpyridinium] (PMID 12110607)
- Etilefrine inhibits the reaction [SLC22A3 protein results in increased transport of 1-Methyl-4-phenylpyridinium] (PMID 16263091)
- Famotidine inhibits the reaction [SLC22A3 protein affects the transport of 1-Methyl-4-phenylpyridinium] (PMID 16141367)
- Famotidine inhibits the reaction [SLC22A3 protein results in increased uptake of 1-Methyl-4-phenylpyridinium] (PMID 16141367)
- Flecainide inhibits the reaction [SLC22A3 protein results in increased uptake of 1-Methyl-4-phenylpyridinium] (PMID 21641380)
- Guanidine inhibits the reaction [SLC22A3 protein results in increased uptake of 1-Methyl-4-phenylpyridinium analog] (PMID 10966924)
- Histamine inhibits the reaction [SLC22A3 protein results in increased uptake of 1-Methyl-4-phenylpyridinium] (PMID 12411423)
- Imipramine inhibits the reaction [SLC22A3 protein results in increased uptake of 1-Methyl-4-phenylpyridinium] (PMID 21697722)
- Imipramine inhibits the reaction [SLC22A3 protein results in increased uptake of 1-Methyl-4-phenylpyridinium analog] (PMID 10966924)
- Ipratropium inhibits the reaction [SLC22A3 protein results in increased uptake of 1-Methyl-4-phenylpyridinium] (PMID 21641380)
- Lidocaine inhibits the reaction [SLC22A3 protein results in increased uptake of 1-Methyl-4-phenylpyridinium] (PMID 21641380)
- Metformin inhibits the reaction [SLC22A3 protein results in increased uptake of 1-Methyl-4-phenylpyridinium] (PMID 16141367)
- metiprenaline inhibits the reaction [SLC22A3 protein results in increased uptake of 1-Methyl-4-phenylpyridinium] (PMID 12110607)
- Molsidomine inhibits the reaction [SLC22A3 protein results in increased uptake of 1-Methyl-4-phenylpyridinium] (PMID 21641380)
- Nifedipine inhibits the reaction [SLC22A3 protein results in increased uptake of 1-Methyl-4-phenylpyridinium] (PMID 21641380)
- Papaverine inhibits the reaction [SLC22A3 protein results in increased uptake of 1-Methyl-4-phenylpyridinium] (PMID 12411423)
- Phenoxybenzamine inhibits the reaction [SLC22A3 protein results in increased uptake of 1-Methyl-4-phenylpyridinium] (PMID 12110607)
- Phentolamine inhibits the reaction [SLC22A3 protein results in increased uptake of 1-Methyl-4-phenylpyridinium] (PMID 12411423)
- Prazosin inhibits the reaction [SLC22A3 protein results in increased uptake of 1-Methyl-4-phenylpyridinium] (PMID 12110607)
- Procainamide inhibits the reaction [SLC22A3 protein results in increased uptake of 1-Methyl-4-phenylpyridinium analog] (PMID 10966924)
- Progesterone inhibits the reaction [SLC22A3 protein results in increased uptake of 1-Methyl-4-phenylpyridinium] (PMID 12110607)
- Propafenone inhibits the reaction [SLC22A3 protein results in increased uptake of 1-Methyl-4-phenylpyridinium] (PMID 21641380)
- Propranolol inhibits the reaction [SLC22A3 protein results in increased uptake of 1-Methyl-4-phenylpyridinium] (PMID 21641380)
- pseudoisocyanine inhibits the reaction [SLC22A3 protein results in increased uptake of 1-Methyl-4-phenylpyridinium] (PMID 12110607, 20858707)
- Quinidine inhibits the reaction [SLC22A3 protein results in increased uptake of 1-Methyl-4-phenylpyridinium] (PMID 16141367)
- Quinine inhibits the reaction [SLC22A3 protein results in increased transport of 1-Methyl-4-phenylpyridinium] (PMID 16263091)
- Ranitidine inhibits the reaction [SLC22A3 protein affects the transport of 1-Methyl-4-phenylpyridinium] (PMID 16141367)
- Ranitidine inhibits the reaction [SLC22A3 protein results in increased transport of 1-Methyl-4-phenylpyridinium] (PMID 16263091)
- Ranitidine inhibits the reaction [SLC22A3 protein results in increased uptake of 1-Methyl-4-phenylpyridinium] (PMID 16141367)
- SK&F 550 inhibits the reaction [SLC22A3 protein results in increased uptake of 1-Methyl-4-phenylpyridinium] (PMID 12110607)
- SLC22A3 protein polymorphism affects the uptake of 1-Methyl-4-phenylpyridinium (PMID 20562519)
- SLC22A3 protein results in increased transport of 1-Methyl-4-phenylpyridinium (PMID 16263091)
- SLC22A3 protein results in increased uptake of 1-Methyl-4-phenylpyridinium (PMID 12110607, 12411423, 16141367)
- SLC22A3 protein results in increased uptake of 1-Methyl-4-phenylpyridinium analog (PMID 10966924)
- Spironolactone inhibits the reaction [SLC22A3 protein results in increased uptake of 1-Methyl-4-phenylpyridinium] (PMID 21641380)
- Tetraethylammonium inhibits the reaction [SLC22A3 protein results in increased uptake of 1-Methyl-4-phenylpyridinium] (PMID 16141367)
- Tetraethylammonium inhibits the reaction [SLC22A3 protein results in increased uptake of 1-Methyl-4-phenylpyridinium analog] (PMID 10966924)
- thioperamide inhibits the reaction [SLC22A3 protein results in increased uptake of 1-Methyl-4-phenylpyridinium] (PMID 12411423)
- trimazosin inhibits the reaction [SLC22A3 protein results in increased uptake of 1-Methyl-4-phenylpyridinium] (PMID 12411423)
- Verapamil inhibits the reaction [SLC22A3 protein results in increased uptake of 1-Methyl-4-phenylpyridinium] (PMID 21641380, 21697722)
- 1-Methyl-4-phenylpyridinium inhibits the reaction [SLC22A6 protein results in increased uptake of Cimetidine] (PMID 15496291)
- Dactinomycin inhibits the reaction [1-Methyl-4-phenylpyridinium results in increased expression of SLC25A14 mRNA] (PMID 20600837)
- SLC25A14 protein inhibits the reaction [1-Methyl-4-phenylpyridinium results in increased abundance of Superoxides] (PMID 20600837)
- SLC25A14 protein results in decreased susceptibility to 1-Methyl-4-phenylpyridinium (PMID 20600837)
- UCP2 protein inhibits the reaction [1-Methyl-4-phenylpyridinium results in increased expression of SLC25A14 mRNA] (PMID 19763737)
- SLC25A27 protein affects the susceptibility to 1-Methyl-4-phenylpyridinium (PMID 20385226)
- UCP2 protein affects the reaction [1-Methyl-4-phenylpyridinium results in increased expression of SLC25A27 mRNA] (PMID 19763737)
- pseudoisocyanine inhibits the reaction [SLC29A4 protein results in increased uptake of 1-Methyl-4-phenylpyridinium] (PMID 20858707)
- SLC29A4 protein results in increased uptake of 1-Methyl-4-phenylpyridinium (PMID 20858707)
- SLC30A10 protein results in decreased susceptibility to 1-Methyl-4-phenylpyridinium (PMID 28688763)
- 1-Methyl-4-phenylpyridinium inhibits the reaction [SLC47A1 protein results in increased uptake of 1-Methyl-4-phenylpyridinium] (PMID 22419765)
- Agmatine inhibits the reaction [SLC47A1 protein results in increased uptake of 1-Methyl-4-phenylpyridinium] (PMID 22419765)
- Amantadine inhibits the reaction [SLC47A1 protein results in increased uptake of 1-Methyl-4-phenylpyridinium] (PMID 22419765)
- Amiloride inhibits the reaction [SLC47A1 protein results in increased uptake of 1-Methyl-4-phenylpyridinium] (PMID 22419765)
- Atropine inhibits the reaction [SLC47A1 protein results in increased uptake of 1-Methyl-4-phenylpyridinium] (PMID 22419765)
- Caffeine affects the reaction [SLC47A1 protein results in increased uptake of 1-Methyl-4-phenylpyridinium] (PMID 22419765)
- Chloramphenicol affects the reaction [SLC47A1 protein results in increased uptake of 1-Methyl-4-phenylpyridinium] (PMID 22419765)
- cinchonidine inhibits the reaction [SLC47A1 protein results in increased uptake of 1-Methyl-4-phenylpyridinium] (PMID 22419765)
- cinchonine inhibits the reaction [SLC47A1 protein results in increased uptake of 1-Methyl-4-phenylpyridinium] (PMID 22419765)
- Clonidine inhibits the reaction [SLC47A1 protein results in increased uptake of 1-Methyl-4-phenylpyridinium] (PMID 22419765)
- Creatinine inhibits the reaction [SLC47A1 protein results in increased uptake of 1-Methyl-4-phenylpyridinium] (PMID 22419765)
- ethohexadiol affects the reaction [SLC47A1 protein results in increased uptake of 1-Methyl-4-phenylpyridinium] (PMID 22419765)
- Famotidine inhibits the reaction [SLC47A1 protein results in increased uptake of 1-Methyl-4-phenylpyridinium] (PMID 22419765)
- Guanfacine inhibits the reaction [SLC47A1 protein results in increased uptake of 1-Methyl-4-phenylpyridinium] (PMID 22419765)
- Guanidine affects the reaction [SLC47A1 protein results in increased uptake of 1-Methyl-4-phenylpyridinium] (PMID 22419765)
- Histamine inhibits the reaction [SLC47A1 protein results in increased uptake of 1-Methyl-4-phenylpyridinium] (PMID 22419765)
- Imiquimod inhibits the reaction [SLC47A1 protein results in increased uptake of 1-Methyl-4-phenylpyridinium] (PMID 22419765)
- Ketoconazole inhibits the reaction [SLC47A1 protein results in increased uptake of 1-Methyl-4-phenylpyridinium] (PMID 22419765)
- Metformin inhibits the reaction [SLC47A1 protein results in increased uptake of 1-Methyl-4-phenylpyridinium] (PMID 22419765)
- Midodrine inhibits the reaction [SLC47A1 protein results in increased uptake of 1-Methyl-4-phenylpyridinium] (PMID 22419765)
- Naloxone inhibits the reaction [SLC47A1 protein results in increased uptake of 1-Methyl-4-phenylpyridinium] (PMID 22419765)
- Nialamide inhibits the reaction [SLC47A1 protein results in increased uptake of 1-Methyl-4-phenylpyridinium] (PMID 22419765)
- Nicotinamide Mononucleotide inhibits the reaction [SLC47A1 protein results in increased uptake of 1-Methyl-4-phenylpyridinium] (PMID 22419765)
- Nicotine inhibits the reaction [SLC47A1 protein results in increased uptake of 1-Methyl-4-phenylpyridinium] (PMID 22419765)
- Paraquat inhibits the reaction [SLC47A1 protein results in increased uptake of 1-Methyl-4-phenylpyridinium] (PMID 22419765)
- Phenformin inhibits the reaction [SLC47A1 protein results in increased uptake of 1-Methyl-4-phenylpyridinium] (PMID 22419765)
- Phentolamine inhibits the reaction [SLC47A1 protein results in increased uptake of 1-Methyl-4-phenylpyridinium] (PMID 22419765)
- Procainamide analog inhibits the reaction [SLC47A1 protein results in increased uptake of 1-Methyl-4-phenylpyridinium] (PMID 22419765)
- Procainamide inhibits the reaction [SLC47A1 protein results in increased uptake of 1-Methyl-4-phenylpyridinium] (PMID 22419765)
- Proguanil inhibits the reaction [SLC47A1 protein results in increased uptake of 1-Methyl-4-phenylpyridinium] (PMID 22419765)
- Propranolol inhibits the reaction [SLC47A1 protein results in increased uptake of 1-Methyl-4-phenylpyridinium] (PMID 22419765)
- Protons inhibits the reaction [SLC47A1 protein results in increased uptake of 1-Methyl-4-phenylpyridinium] (PMID 22419765)
- Pyrimethamine analog inhibits the reaction [SLC47A1 protein results in increased uptake of 1-Methyl-4-phenylpyridinium] (PMID 22419765)
- Pyrimethamine inhibits the reaction [SLC47A1 protein results in increased uptake of 1-Methyl-4-phenylpyridinium] (PMID 22419765)
- Quinidine inhibits the reaction [SLC47A1 protein results in increased uptake of 1-Methyl-4-phenylpyridinium] (PMID 22419765)
- Quinine inhibits the reaction [SLC47A1 protein results in increased uptake of 1-Methyl-4-phenylpyridinium] (PMID 22419765)
- Ranitidine inhibits the reaction [SLC47A1 protein results in increased uptake of 1-Methyl-4-phenylpyridinium] (PMID 22419765)
- Scopolamine inhibits the reaction [SLC47A1 protein results in increased uptake of 1-Methyl-4-phenylpyridinium] (PMID 22419765)
- Serotonin inhibits the reaction [SLC47A1 protein results in increased uptake of 1-Methyl-4-phenylpyridinium] (PMID 22419765)
- SLC47A1 protein results in increased uptake of 1-Methyl-4-phenylpyridinium (PMID 22419765)
- Sulfadimethoxine affects the reaction [SLC47A1 protein results in increased uptake of 1-Methyl-4-phenylpyridinium] (PMID 22419765)
- Sulfamerazine affects the reaction [SLC47A1 protein results in increased uptake of 1-Methyl-4-phenylpyridinium] (PMID 22419765)
- Tacrine inhibits the reaction [SLC47A1 protein results in increased uptake of 1-Methyl-4-phenylpyridinium] (PMID 22419765)
- tetrabutylammonium inhibits the reaction [SLC47A1 protein results in increased uptake of 1-Methyl-4-phenylpyridinium] (PMID 22419765)
- Tetraethylammonium inhibits the reaction [SLC47A1 protein results in increased uptake of 1-Methyl-4-phenylpyridinium] (PMID 22419765)
- tetramethylammonium affects the reaction [SLC47A1 protein results in increased uptake of 1-Methyl-4-phenylpyridinium] (PMID 22419765)
- tetrapentylammonium inhibits the reaction [SLC47A1 protein results in increased uptake of 1-Methyl-4-phenylpyridinium] (PMID 22419765)
- tetrapropylammonium inhibits the reaction [SLC47A1 protein results in increased uptake of 1-Methyl-4-phenylpyridinium] (PMID 22419765)
- Ticlopidine affects the reaction [SLC47A1 protein results in increased uptake of 1-Methyl-4-phenylpyridinium] (PMID 22419765)
- Topiramate affects the reaction [SLC47A1 protein results in increased uptake of 1-Methyl-4-phenylpyridinium] (PMID 22419765)
- Tramadol inhibits the reaction [SLC47A1 protein results in increased uptake of 1-Methyl-4-phenylpyridinium] (PMID 22419765)
- Trichlormethiazide inhibits the reaction [SLC47A1 protein results in increased uptake of 1-Methyl-4-phenylpyridinium] (PMID 22419765)
- triethylmethylammonium inhibits the reaction [SLC47A1 protein results in increased uptake of 1-Methyl-4-phenylpyridinium] (PMID 22419765)
- Trimethoprim inhibits the reaction [SLC47A1 protein results in increased uptake of 1-Methyl-4-phenylpyridinium] (PMID 22419765)
- Tyramine inhibits the reaction [SLC47A1 protein results in increased uptake of 1-Methyl-4-phenylpyridinium] (PMID 22419765)
- Verapamil inhibits the reaction [SLC47A1 protein results in increased uptake of 1-Methyl-4-phenylpyridinium] (PMID 22419765)
- 1-Methyl-4-phenylpyridinium inhibits the reaction [SLC47A2 protein results in increased uptake of 1-Methyl-4-phenylpyridinium] (PMID 22419765)
- Agmatine inhibits the reaction [SLC47A2 protein results in increased uptake of 1-Methyl-4-phenylpyridinium] (PMID 22419765)
- Amantadine inhibits the reaction [SLC47A2 protein results in increased uptake of 1-Methyl-4-phenylpyridinium] (PMID 22419765)
- Amiloride inhibits the reaction [SLC47A2 protein results in increased uptake of 1-Methyl-4-phenylpyridinium] (PMID 22419765)
- Atropine inhibits the reaction [SLC47A2 protein results in increased uptake of 1-Methyl-4-phenylpyridinium] (PMID 22419765)
- Caffeine affects the reaction [SLC47A2 protein results in increased uptake of 1-Methyl-4-phenylpyridinium] (PMID 22419765)
- Chloramphenicol affects the reaction [SLC47A2 protein results in increased uptake of 1-Methyl-4-phenylpyridinium] (PMID 22419765)
- cinchonidine inhibits the reaction [SLC47A2 protein results in increased uptake of 1-Methyl-4-phenylpyridinium] (PMID 22419765)
- cinchonine inhibits the reaction [SLC47A2 protein results in increased uptake of 1-Methyl-4-phenylpyridinium] (PMID 22419765)
- Clonidine inhibits the reaction [SLC47A2 protein results in increased uptake of 1-Methyl-4-phenylpyridinium] (PMID 22419765)
- Creatinine inhibits the reaction [SLC47A2 protein results in increased uptake of 1-Methyl-4-phenylpyridinium] (PMID 22419765)
- ethohexadiol affects the reaction [SLC47A2 protein results in increased uptake of 1-Methyl-4-phenylpyridinium] (PMID 22419765)
- Famotidine inhibits the reaction [SLC47A2 protein results in increased uptake of 1-Methyl-4-phenylpyridinium] (PMID 22419765)
- Guanfacine inhibits the reaction [SLC47A2 protein results in increased uptake of 1-Methyl-4-phenylpyridinium] (PMID 22419765)
- Guanidine affects the reaction [SLC47A2 protein results in increased uptake of 1-Methyl-4-phenylpyridinium] (PMID 22419765)
- Histamine inhibits the reaction [SLC47A2 protein results in increased uptake of 1-Methyl-4-phenylpyridinium] (PMID 22419765)
- Imiquimod inhibits the reaction [SLC47A2 protein results in increased uptake of 1-Methyl-4-phenylpyridinium] (PMID 22419765)
- Ketoconazole inhibits the reaction [SLC47A2 protein results in increased uptake of 1-Methyl-4-phenylpyridinium] (PMID 22419765)
- Metformin inhibits the reaction [SLC47A2 protein results in increased uptake of 1-Methyl-4-phenylpyridinium] (PMID 22419765)
- Midodrine inhibits the reaction [SLC47A2 protein results in increased uptake of 1-Methyl-4-phenylpyridinium] (PMID 22419765)
- Naloxone inhibits the reaction [SLC47A2 protein results in increased uptake of 1-Methyl-4-phenylpyridinium] (PMID 22419765)
- Nialamide inhibits the reaction [SLC47A2 protein results in increased uptake of 1-Methyl-4-phenylpyridinium] (PMID 22419765)
- Nicotinamide Mononucleotide inhibits the reaction [SLC47A2 protein results in increased uptake of 1-Methyl-4-phenylpyridinium] (PMID 22419765)
- Nicotine inhibits the reaction [SLC47A2 protein results in increased uptake of 1-Methyl-4-phenylpyridinium] (PMID 22419765)
- Paraquat inhibits the reaction [SLC47A2 protein results in increased uptake of 1-Methyl-4-phenylpyridinium] (PMID 22419765)
- Phenformin inhibits the reaction [SLC47A2 protein results in increased uptake of 1-Methyl-4-phenylpyridinium] (PMID 22419765)
- Phentolamine inhibits the reaction [SLC47A2 protein results in increased uptake of 1-Methyl-4-phenylpyridinium] (PMID 22419765)
- Procainamide analog inhibits the reaction [SLC47A2 protein results in increased uptake of 1-Methyl-4-phenylpyridinium] (PMID 22419765)
- Procainamide inhibits the reaction [SLC47A2 protein results in increased uptake of 1-Methyl-4-phenylpyridinium] (PMID 22419765)
- Proguanil inhibits the reaction [SLC47A2 protein results in increased uptake of 1-Methyl-4-phenylpyridinium] (PMID 22419765)
- Propranolol inhibits the reaction [SLC47A2 protein results in increased uptake of 1-Methyl-4-phenylpyridinium] (PMID 22419765)
- Protons inhibits the reaction [SLC47A2 protein results in increased uptake of 1-Methyl-4-phenylpyridinium] (PMID 22419765)
- Pyrimethamine analog inhibits the reaction [SLC47A2 protein results in increased uptake of 1-Methyl-4-phenylpyridinium] (PMID 22419765)
- Pyrimethamine inhibits the reaction [SLC47A2 protein results in increased uptake of 1-Methyl-4-phenylpyridinium] (PMID 22419765)
- Quinidine inhibits the reaction [SLC47A2 protein results in increased uptake of 1-Methyl-4-phenylpyridinium] (PMID 22419765)
- Quinine inhibits the reaction [SLC47A2 protein results in increased uptake of 1-Methyl-4-phenylpyridinium] (PMID 22419765)
- Ranitidine inhibits the reaction [SLC47A2 protein results in increased uptake of 1-Methyl-4-phenylpyridinium] (PMID 22419765)
- Scopolamine inhibits the reaction [SLC47A2 protein results in increased uptake of 1-Methyl-4-phenylpyridinium] (PMID 22419765)
- Serotonin inhibits the reaction [SLC47A2 protein results in increased uptake of 1-Methyl-4-phenylpyridinium] (PMID 22419765)
- SLC47A2 protein results in increased uptake of 1-Methyl-4-phenylpyridinium (PMID 22419765)
- Sulfadimethoxine affects the reaction [SLC47A2 protein results in increased uptake of 1-Methyl-4-phenylpyridinium] (PMID 22419765)
- Sulfamerazine affects the reaction [SLC47A2 protein results in increased uptake of 1-Methyl-4-phenylpyridinium] (PMID 22419765)
- Tacrine inhibits the reaction [SLC47A2 protein results in increased uptake of 1-Methyl-4-phenylpyridinium] (PMID 22419765)
- Tetraethylammonium inhibits the reaction [SLC47A2 protein results in increased uptake of 1-Methyl-4-phenylpyridinium] (PMID 22419765)
- Ticlopidine affects the reaction [SLC47A2 protein results in increased uptake of 1-Methyl-4-phenylpyridinium] (PMID 22419765)
- Tramadol inhibits the reaction [SLC47A2 protein results in increased uptake of 1-Methyl-4-phenylpyridinium] (PMID 22419765)
- Trichlormethiazide affects the reaction [SLC47A2 protein results in increased uptake of 1-Methyl-4-phenylpyridinium] (PMID 22419765)
- triethylmethylammonium inhibits the reaction [SLC47A2 protein results in increased uptake of 1-Methyl-4-phenylpyridinium] (PMID 22419765)
- Trimethoprim inhibits the reaction [SLC47A2 protein results in increased uptake of 1-Methyl-4-phenylpyridinium] (PMID 22419765)
- Tyramine inhibits the reaction [SLC47A2 protein results in increased uptake of 1-Methyl-4-phenylpyridinium] (PMID 22419765)
- Verapamil inhibits the reaction [SLC47A2 protein results in increased uptake of 1-Methyl-4-phenylpyridinium] (PMID 22419765)
- Monensin promotes the reaction [para-methyl-4-methylaminorex inhibits the reaction [SLC6A2 protein results in increased uptake of 1-Methyl-4-phenylpyridinium]] (PMID 29908239)
- N-Methyl-3,4-methylenedioxyamphetamine inhibits the reaction [SLC6A2 protein results in increased uptake of 1-Methyl-4-phenylpyridinium] (PMID 29908239)
- para-methyl-4-methylaminorex inhibits the reaction [SLC6A2 protein results in increased uptake of 1-Methyl-4-phenylpyridinium] (PMID 29908239)
- SLC6A2 protein results in increased uptake of 1-Methyl-4-phenylpyridinium (PMID 29908239)
- 1-Methyl-4-phenylpyridinium inhibits the reaction [(1R-(exo,exo))-3-(4-fluorophenyl)-8-methyl-8- azabicyclo(3.2.1)octane-2-carboxylic acid, methyl ester binds to SLC6A3 protein] (PMID 17250655)
- Curcumin inhibits the reaction [1-Methyl-4-phenylpyridinium results in decreased expression of SLC6A3 protein] (PMID 30463061)
- [Mazindol results in decreased activity of SLC6A3 protein] which results in decreased susceptibility to 1-Methyl-4-phenylpyridinium (PMID 18206288)
- Monensin promotes the reaction [para-methyl-4-methylaminorex inhibits the reaction [SLC6A3 protein results in increased uptake of 1-Methyl-4-phenylpyridinium]] (PMID 29908239)
- [Nomifensine results in decreased activity of SLC6A3 protein] which results in decreased susceptibility to 1-Methyl-4-phenylpyridinium (PMID 18206288)
- para-methyl-4-methylaminorex inhibits the reaction [SLC6A3 protein results in increased uptake of 1-Methyl-4-phenylpyridinium] (PMID 29908239)
- SLC6A3 protein affects the susceptibility to 1-Methyl-4-phenylpyridinium (PMID 12151787)
- SLC6A3 protein results in increased susceptibility to 1-Methyl-4-phenylpyridinium (PMID 12151787, 15086525, 18206288)
- SLC6A3 protein results in increased uptake of 1-Methyl-4-phenylpyridinium (PMID 17250655, 29908239)
- SNCA protein affects the reaction [SLC6A3 protein results in increased susceptibility to 1-Methyl-4-phenylpyridinium] (PMID 12151787)
- SNCA protein mutant form promotes the reaction [SLC6A3 protein results in increased susceptibility to 1-Methyl-4-phenylpyridinium] (PMID 12151787)
- [vanoxerine results in decreased activity of SLC6A3 protein] which results in decreased susceptibility to 1-Methyl-4-phenylpyridinium (PMID 18206288)
- U 0126 affects the reaction [1-Methyl-4-phenylpyridinium affects the expression of SNAP23 mRNA] (PMID 12710931)
- 1-Methyl-4-phenylpyridinium promotes the reaction [SNCA protein binds to SNCA protein] (PMID 23754278)
- 1-Methyl-4-phenylpyridinium results in increased expression of and results in increased phosphorylation of SNCA protein (PMID 29575151)
- 2,3,5,4'-tetrahydroxystilbene 2-O-glucopyranoside inhibits the reaction [1-Methyl-4-phenylpyridinium results in increased expression of SNCA protein] (PMID 28187263)
- diethyl-1,3,6,8-tetrahydro-1,3,6,8-tetraoxobenzo(lmn)(3,8)phenanthroline-2,7-diacetate inhibits the reaction [1-Methyl-4-phenylpyridinium promotes the reaction [SNCA protein binds to SNCA protein]] (PMID 23754278)
- echinacoside inhibits the reaction [1-Methyl-4-phenylpyridinium results in increased expression of SNCA] (PMID 27432061)
- SNCA mRNA affects the susceptibility to 1-Methyl-4-phenylpyridinium (PMID 19646423)
- SNCA protein affects the susceptibility to 1-Methyl-4-phenylpyridinium (PMID 17131421, 19032594)
- SNCA protein affects the uptake of 1-Methyl-4-phenylpyridinium (PMID 19032594)
- SNCA protein mutant form results in increased susceptibility to 1-Methyl-4-phenylpyridinium (PMID 16297908, 28187263)
- SNCA protein results in increased susceptibility to 1-Methyl-4-phenylpyridinium (PMID 12151787, 15888489, 16297908)
